olivetol
Sus scrofa, Comparative Toxicogenomics Database, MeSH C016630

Effects on cell and tissue processes:
- olivetol results in decreased alpha-amylase activity, in Pancreas (PMID 28724199)
